EC 1.6.1.2: NAD(P)+ transhydrogenase (Re/Si-specific) (BRENDA) (part 2 of 3)

Höjeberg, B.; Rydström, J. Purification and molecular properties of reconstitutively active nicotinamide nucleotide transhydrogenase from beef heart mitochondria (1977), Biochem. Biophys. Res. Commun., 78, 1183-1190.
Organisms: Bos taurus
Cofactors: NAD+; NADH; NADP+; NADPH
Specific activity: 4.4 µmol/min/mg
Localisation: mitochondrial membrane
Source tissue: heart
Subunits: dimer (2 * 120000, SDS-PAGE); dimer (x * 97000, SDS-PAGE)
Molecular weight: 97000 Da (x * 97000, SDS-PAGE); 120000 Da (2 * 120000, SDS-PAGE)

Rydström, J. Energy-linked nicotinamide nucleotide transhydrogenases (1977), Biochim. Biophys. Acta, 463, 155-184.
Organisms: Bos taurus, Escherichia coli, Rattus norvegicus, Rhodospirillum rubrum
Reaction and mechanism: NADPH + NAD+ = NADP+ + NADH (mechanism) [Rattus norvegicus, Bos taurus, Rhodospirillum rubrum]; NADPH + NAD+ = NADP+ + NADH (enzyme is stereospecific for the 4A hydrogen of NADH and the 4B hydrogen of NADPH) [Escherichia coli, Bos taurus, Rhodospirillum rubrum]
Substrates and products: NADH + NADP+ -> NAD+ + NADPH (specific for 4A site of NADH, i.e. pro-R hydrogen and 4B site of NADPH, i.e. pro-S hydrogen) [Escherichia coli]; NADH + NADP+ <=> NAD+ + NADPH (specific for 4A site of NADH, i.e. pro-R hydrogen and 4B site of NADPH, i.e. pro-S hydrogen) [Rattus norvegicus, Bos taurus, Rhodospirillum rubrum]; NADH + thio-NADP+ <=> NAD+ + thio-NADPH [Rattus norvegicus, Bos taurus, Rhodospirillum rubrum]
Cofactors: NAD+ [Escherichia coli, Rattus norvegicus, Bos taurus, Rhodospirillum rubrum]; NADH [Escherichia coli, Rattus norvegicus, Bos taurus, Rhodospirillum rubrum]; NADP+ [Escherichia coli, Rattus norvegicus, Bos taurus, Rhodospirillum rubrum]; NADPH [Escherichia coli, Rattus norvegicus, Bos taurus, Rhodospirillum rubrum]
Activators (+): Lipids [Bos taurus]
Inhibitors (-): 5'-AMP [Bos taurus, Escherichia coli, Rattus norvegicus]; Ca2+ [Bos taurus, Rattus norvegicus]; Mg2+ [Bos taurus, Rattus norvegicus, Rhodospirillum rubrum]; Mn2+ [Bos taurus, Rattus norvegicus]; triiodothyronine [Bos taurus, Rattus norvegicus]
KM: 0.0065 mM for NADP+ (energy-linked reaction) [Bos taurus]; 0.009 mM for NADH (nonenergy-linked reaction) [Bos taurus]; 0.0126 mM for NADH (energy-linked reaction) [Bos taurus]; 0.02 mM for NADPH (nonenergy-linked reaction) [Bos taurus]; 0.02 mM for NADPH (energy-linked reaction) [Bos taurus]; 0.028 mM for NAD+ (nonenergy-linked reaction) [Bos taurus]; 0.04 mM for NADP+ (nonenergy-linked reaction) [Bos taurus]; 0.0435 mM for NAD+ (energy-linked reaction) [Bos taurus]
Molecular weight: 250000 Da [Bos taurus]
Purification: overview of early procedures [Bos taurus]
Renaturation: reconstitution into liposomes [Rattus norvegicus, Bos taurus, Rhodospirillum rubrum]

O'Neal, S.G.; Fisher, R.R. Studies on sulfhydryl group modification of mitochondrial pyridine dinucleotide transhydrogenase (1977), J. Biol. Chem., 252, 4552-4556.
Organisms: Bos taurus
Cofactors: NAD+; NADH; NADP+; NADPH
Inhibitors (-): 5,5'-dithiobis(2-nitrobenzoate) (NADPH, NADP+, or NADP site-specific inhibitors protect from inactivation)
Source tissue: heart
Thermal stability: NADPH protects native enzyme from thermal inactivation, NADP+ accelerates thermal inactivation, both native and S-thionitrobenzoate derivatized enzyme are protected by Mg2+ against thermoinactivation

Houghton, R.L.; Fisher, R.R.; Sanadi, D.R. Dependence of Escherichia coli pyridine nucleotide transhydrogenase on phospholipids and its sensitivity (1976), Biochem. Biophys. Res. Commun., 73, 751-757.
Organisms: Escherichia coli
Cofactors: NAD+; NADH; NADP+; NADPH
Activators (+): asolectin (10fold stimulation of partially purified enzyme); cardiolipin (10fold stimulation of partially purified enzyme with Escherichia coli cardiolipin); lecithin (5fold stimulation of partially purified enzyme); Phospholipids (approx. 15fold stimulation of partially purified enzyme with crude Escherichia coli lipid fraction)
Inhibitors (-): glutathione (protection by NADP+ or NAD+, presence of NADPH accelerates inhibition); methylmethane thiosulfonate (10 mM, approx. 80% inactivation after 320 min, approx. 40% in the presence of NADP+ or NAD+, approx. 90% in the presence of NADPH)
Specific activity: 13.6 µmol/min/mg (partially purified enzyme, assay in the presence of Escherichia coli phospholipids)
Purification: partially purified

Rydström, J.; Heok, J.B.; Ericson, B.G.; Hundal, T. Evidence for a lipid dependence of mitochondrial nicotinamide nucleotide transhydrogenase (1976), Biochim. Biophys. Acta, 430, 419-425.
Organisms: Bos taurus
Cofactors: NAD+; NADH; NADP+; NADPH
Activators (+): Phospholipids
Inhibitors (-): Phospholipase A (74% inhibition of activity in submitochondrial particles); Phospholipase C (10-20% inhibition of activity in submitochondrial particles)
Source tissue: heart

Fisher, R.R.; Rampey, S.A.; Sadighi, A.; Fisher, K. Resolution and reconstitution of Rhodospirillum rubrum pyridine dinucleotide transhydrogenase. Proteolytic and thermal inactivation of the membrane component (1975), J. Biol. Chem., 250, 819-825.
Organisms: Rhodospirillum rubrum
Cofactors: NAD+; NADH; NADP+; NADPH
Inhibitors (-): Mg2+ (1 mM, half-maximal inhibition, 10 mM, 80% inhibition); palmitoyl-CoA
Thermal stability: 45 °C (incubation of depleted membranes, inactivation of membrane transhydrogenase component); 50 °C (complete protection in the presence of NADPH, half-maximal protection with 0.01 mM NADPH); 53 °C (incubation for 3 min, 10 mM Mg2+ almost completely protect from inactivation)
Stability: trypsinolysis is stimulated several fold by NADPH and NADP+, half-maximal stimulation with 0.001-0.002 mM NADPH and 0.002-0.003 mM NADP+, Mg2+ protects from NADP+ stimulated inactivation

Singh, A.P.; Bragg, P.D. The pyridine-nucleotide transhydrogenase of Salmonella typhimurium (1974), J. Gen. Microbiol., 82, 237-246.
Organisms: Salmonella enterica subsp. enterica serovar Typhimurium
Cofactors: NAD+; NADH; NADP+; NADPH

Berger, T.J.; Orlando, J.A. Purification and some properties of a protein factor required for light-dependent transhydrogenase in Rhodopseudomonas spheroides (1973), Arch. Biochem. Biophys., 159, 25-31.
Organisms: Cereibacter sphaeroides
Cofactors: NAD+; NADH; NADP+; NADPH
Inhibitors (-): p-chloromercuribenzoate; p-Chlororomercuriphenyl sulfonate
Subunits: x * 6784, soluble component, amino acid analysis
Molecular weight: 6784 Da (x * 6784, soluble component, amino acid analysis)
Thermal stability: 40 °C (5 min, soluble component, complete inactivation)
Storage: 4°C, unsoluble component: 0.1 M glycyl-glycine buffer, pH 8.0, 10% sucrose, unstable, soluble factor: 120 h with 0.015 mM dithiothreitol stable
Purification: soluble component

Fisher, R.R.; Kaplan, N.O. Studies on the mitochondrial energy-linked pyridine nucleotide transhydrogenase (1973), Biochemistry, 12, 1182-1188.
Organisms: Bos taurus
Substrates and products: NADH + NADP+ <=> NAD+ + NADPH
Cofactors: NAD+; NADH; NADP+; NADPH

Asano, A.; Imai, K.; Sato, K. Oxidative phosphorylation in Micrococcus dentrificans. II. The properties of pyridine nucleotide transhydrogenase (1967), Biochim. Biophys. Acta, 143, 477-486.
Organisms: Paracoccus denitrificans
Cofactors: NAD+; NADH; NADP+; NADPH

Rydström, J.; Persson, B.; Carlenor, E. Transhydrogenases linked to pyridine nucleotides (1987), Pyridine Nucleotide Coenzymes, Chem. Biochem. Med. Aspects (Dolphin, D. , Poulson, R. , Avramovic, O. , eds. ) Wiley and Sons, New York, 2B, 433-461.
Organisms: Bos taurus, Mammalia
Natural substrates and products: NADH + NADP+ <=> NADPH + NAD+ [Mammalia]; NADH + NADP+ <=> NADPH + NAD+ (coupled to transmembrane transport of protons from cytosol to mitochondria) [Bos taurus]
Cofactors: NAD+ [Mammalia, Bos taurus]; NADH [Mammalia, Bos taurus]; NADP+ [Mammalia, Bos taurus]; NADPH [Mammalia, Bos taurus]

Rydström, J. Mitochondrial nicotinamide nucleotide transhydrogenase (1981), Mitochondria and Microsomes (Lee, C. P. , Schatz, G. , Dallner, G. eds. ) Addison-Wesley, Reading MA, , 317-335.
Organisms: Bos taurus
Cofactors: NAD+; NADH; NADP+; NADPH
Post-translational modification: phospholipoprotein (5 mol loosely bound phospholipids, 9 mol tightly bound phospholipids)

Kaufman, B.; Kaplan, N.O. Pyridine nucleotide transhydrogenase. VIII. Properties of the transhydrogenase reactions of an enzyme complex isolated from beef heart mitochondria (1961), J. Biol. Chem., 236, 2133-2139.
Organisms: Bos taurus
Cofactors: NAD+; NADH; NADP+; NADPH
Localisation: mitochondrial membrane
Source tissue: heart
Organic solvents: 1,1-dimethylbutanol (inactivation); Acetone (used for conversion of mitochondria to an acetone powder causes inactivation); Ethanol (10%, 40°C, inactivation); n-Butanol (inactivation)

Yamaguchi, M.; Hatefi, Y. Energy-transducing nicotinamide nucleotide transhydrogenase. Nucleotide binding properties of the purified enzyme and proteolytic fragments (1993), J. Biol. Chem., 268, 17871-17877.
Organisms: Bos taurus
Reaction and mechanism: NADPH + NAD+ = NADP+ + NADH (mitochondrial proton-motive force accelerates the rate of NADPH formation 10-12fold and shifts the equilibrium in the direction of product formation)
Cofactors: NAD+; NADH; NADP+; NADPH
Inhibitors (-): N,N'-Dicylclohexylcarbodiimide; N-(Ethoxycarbonyl)-2-ethoxy-1,2-dihydroquinoline (1.8 mM, complete inactivation after 55 min, approx. 25% inactivation after 55 min in the presence of 4 mM NMNH)
Subunits: dimer (2 * 109065, monomer is composed of three domains: a 430 residue long N-terminal hydrophilic domain called dI, a 400 residue long central hydrophobic domain that intercalates into the membrane called dII, and a 200 residue long C-terminal hydrophilic domain called dIII)
Molecular weight: 109065 Da (2 * 109065, monomer is composed of three domains: a 430 residue long N-terminal hydrophilic domain called dI, a 400 residue long central hydrophobic domain that intercalates into the membrane called dII, and a 200 residue long C-terminal hydrophilic domain called dIII)

Fristedt, U.; Rydström, J.; Persson, B. Evidence for a nicotineamide nucleotide transhydrogenase in Klebsiella pneumoniae (1994), Biochem. Biophys. Res. Commun., 198, 928-932.
Organisms: Escherichia coli, Klebsiella pneumoniae
Substrates and products: NADH + NADP+ -> NAD+ + NADPH [Escherichia coli]; NADH + NADP+ <=> NAD+ + NADPH [Klebsiella pneumoniae]; NADPH + oxidized 3-acetylpyridine adenine dinucleotide <=> NADP+ + reduced 3-acetylpyridine adenine dinucleotide [Escherichia coli, Klebsiella pneumoniae]
Cofactors: NAD+ [Escherichia coli, Klebsiella pneumoniae]; NADH [Escherichia coli, Klebsiella pneumoniae]; NADP+ [Escherichia coli, Klebsiella pneumoniae]; NADPH [Escherichia coli, Klebsiella pneumoniae]
Metals and ions: Li+ (not clear whether this reflects a general salt effect or a Li+ specific effect) [Klebsiella pneumoniae]; Na+ (not clear whether this reflects a general salt effect or a Na+ specific effect) [Klebsiella pneumoniae]
Inhibitors (-): palmitoyl-CoA [Escherichia coli]; palmitoyl-CoA (competitive vs. NADPH) [Klebsiella pneumoniae]; Phenylarsine oxide (0.48 mM, 50% inhibition of acetylpyridine adenine dinucleotide reduction in inside-out membrane vesicles after 5 min) [Klebsiella pneumoniae]
Ki: 0.00125 mM for palmitoyl-CoA [Klebsiella pneumoniae]; 0.007 mM for palmitoyl-CoA [Escherichia coli]
Specific activity: 0.26 µmol/min/mg (activity in inside-out membrane vesicles at pH 7.4, presence of an uncoupler i.e. carbonylcyanide-m-chlorophylhydrazone results in 2fold stimulation) [Klebsiella pneumoniae]
Subunits: x * 54000, immunoblot with antibodies against beef heart enzyme [Klebsiella pneumoniae]
Molecular weight: 54000 Da (x * 54000, immunoblot with antibodies against beef heart enzyme) [Klebsiella pneumoniae]
pH optimum: 7-8 (reduction of oxidized acetylpyridine adenine dinucleotide by NADPH in inside-out membrane vesicles) [Klebsiella pneumoniae]

Hu, X.; Zhang, J.W.; Persson, A.; Rydstrom, J. Characterization of the interaction of NADH with proton pumping E. coli transhydrogenase reconstituted in the absence and in the presence of bacteriorhodopsin (1995), Biochim. Biophys. Acta, 1229, 64-72.
Organisms: Escherichia coli
Substrates and products: NADPH + oxidized 3-acetylpyridine adenine dinucleotide -> NADP+ + reduced 3-acetylpyridine adenine dinucleotide (the uncoupler carbonylcyanide-m-chlorophylhydrazone stimulates approx. 2fold); thio-NADP+ + NADH <=> thio-NADPH + NAD+
Cofactors: NAD+; NADH; NADP+; NADPH
Inhibitors (-): 2',5'-ADP (bacteriorhodopsin co-reconstituted enzyme, 36.8% inhibition of thio-NADP+ reduction by NADH in the dark, 34.4% in the light); 2'-AMP (bacteriorhodopsin co-reconstituted enzyme, 36.8% inhibition of thio-NADP+ reduction by NADH in the dark, 31.2% in the light); 5'-adenosine diphosphate ribose (bacteriorhodopsin co-reconstituted enzyme, 29.6% inhibition of thio-NADP+ reduction by NADH in the dark, 13.2% in the light); 5'-AMP (bacteriorhodopsin co-reconstituted enzyme, 54.6% inhibition of thio-NADP+ reduction by NADH in the dark, 24.3% in the light); adenosine (bacteriorhodopsin co-reconstituted enzyme, 54.2% inhibition of thio-NADP+ reduction by NADH in the dark, 16.0% in the light); NAD+ (bacteriorhodopsin co-reconstituted enzyme, 61.5% inhibition of thio-NADP+ reduction by NADH in the dark, 18.4% in the light); NADPH (bacteriorhodopsin co-reconstituted enzyme, 76.9% inhibition of thio-NADP+ reduction by NADH in the dark, 57.4% in the light)
KM: 0.003 mM for NADH (enzyme co-reconstituted with bacteriorhodopsin, in the light); 0.012 mM for thio-NADP+ (enzyme co-reconstituted with bacteriorhodopsin, in the dark); 0.013 mM for thio-NADP+ (enzyme co-reconstituted with bacteriorhodopsin, in the light); 0.019 mM for NADH (enzyme co-reconstituted with bacteriorhodopsin, in the dark); 0.063 mM for NADH (enzyme co-reconstituted with bacteriorhodopsin, in the presence of the uncoupler carbonyl cyanide m-chloro-phenylhydrazone); 0.063 mM for thio-NADP+ (enzyme co-reconstituted with bacteriorhodopsin, in the presence of the uncoupler carbonyl cyanide m-chloro-phenylhydrazone)
Specific activity: 12-15 µmol/min/mg
pH optimum: 5.5 (reduction of oxidized acetylpyridine adenine dinucleotide by NADH i.e. forward reaction)

Diggle, C.; Bizouarn, T.; Cotton, N.P.; Jackson, J.B. Properties of the purified, recombinant, NADP(H)-binding domain III of the proton-translocating nicotinamide nucleotide transhydrogenase from Rhodospirillum rubrum (1996), Eur. J. Biochem., 241, 162-170.
Organisms: Rhodospirillum rubrum
Substrates and products: NADH + oxidized 3-acetylpyridine adenine dinucleotide <=> NAD+ + reduced 3-acetylpyridine adenine dinucleotide; NADPH + oxidized 3-acetylpyridine adenine dinucleotide <=> NADP+ + reduced 3-acetylpyridine adenine dinucleotide (catalyzed by a mixture of purified recombinant domains I and III)
Cofactors: NAD+; NADH; NADP+; NADPH
kcat: 0.02 s-1 for oxidized 3-acetylpyridine adenine dinucleotide (kcat for recombinant domain III in the presence of saturating amounts of domain I, reduction of acetylpyridine adenine dinucleotide by NADPH); 1.44 s-1 for oxidized 3-acetylpyridine adenine dinucleotide (kcat for recombinant domain I in the presence of saturating amounts of domain III, reduction of acetylpyridine adenine dinucleotide by NADPH)
Cloning: expression of domains I and III in Escherichia coli
Purification: recombinant domains I and III

Diggle, C.; Quirk, P.G.; Bizouarnt, T.; Grimley, R.L.; Cottont, N.P.J.; Thomas, C.M.; Jackson, J.B. Mutation of Tyr235 in the NAD(H)-binding subunit of the proton-translocating nicotinamide nucleotide transhydrogenase of Rhodospirillum rubrum affects the conformational dynamics of a mobile loop and lowers the catalytic activity of the enzyme (1996), J. Biol. Chem., 271, 10109-10115.
Organisms: Rhodospirillum rubrum
Substrates and products: NADPH + oxidized 3-acetylpyridine adenine dinucleotide <=> NADP+ + reduced 3-acetylpyridine adenine dinucleotide
Cofactors: NAD+; NADH; NADP+; NADPH
KM: 0.015 mM for NADPH (Y235N and Y235F mutants of domain I); 0.03 mM for NADPH (wild-type domain I); 0.06 mM for oxidized 3-acetylpyridine adenine dinucleotide (wild-type domain I); 0.6 mM for oxidized 3-acetylpyridine adenine dinucleotide (Y235F mutant of domain I); 0.8 mM for oxidized 3-acetylpyridine adenine dinucleotide (Y235N mutant of domain I)
Variants: Y235F (mutation resides in the soluble NAD(H)-binding peripheral membrane subunit, i.e. domain I, reconstitution of depleted membranes with mutant domain I gives 44% of activity that is obtained with wild-type domain I reconstituted membranes); Y235N (mutation resides in the soluble NAD(H)-binding peripheral membrane subunit, i.e. domain I, reconstitution of depleted membranes with mutant domain I gives 18% of activity that is obtained with wild-type domain I reconstituted membranes)
Cloning: expression of domain I Y235N and Y235F mutants in Escherichia coli

Bizouarn, T.; Grimley, R.; Diggle, C.; Thomas, C.M.; Jackson, J.B. Mutations at tyrosine-235 in the mobile loop region of domain I protein of transhydrogenase from Rhodospirillum rubrum strongly inhibit hydride transfer (1997), Biochim. Biophys. Acta, 1320, 265-274.
Organisms: Bos taurus, Rhodospirillum rubrum
Substrates and products: NADPH + oxidized 3-acetylpyridine adenine dinucleotide -> NADP+ + reduced 3-acetylpyridine adenine dinucleotide (enzyme also catalyzes a rapid, so called cyclic reaction, i.e. the reduction of acetylpyridine adenine dinucleotide in the presence of either NADP+ or NADPH: the NADPH/NADP+ remain permanently bound to domain III and are alternately oxidized by acetylpyridine adenine dinucleotide and then reduced by NADH in domain I) [Bos taurus, Rhodospirillum rubrum]
Cofactors: NAD+ [Bos taurus, Rhodospirillum rubrum]; NADH [Bos taurus, Rhodospirillum rubrum]; NADP+ [Bos taurus, Rhodospirillum rubrum]; NADPH [Bos taurus, Rhodospirillum rubrum]
Variants: Y235F (mutant domain I/wild-type domain III mixtures catalyse acetylpyridine adenine dinucleotide reduction with similar rates as wild-type domain I/wild-type domain III mixtures) [Rhodospirillum rubrum]; Y235N (mutant domain I/wild-type domain III mixtures catalyse acetylpyridine adenine dinucleotide reduction with similar rates as wild-type domain I/wild-type domain III mixtures) [Rhodospirillum rubrum]
Subunits: domain I contains the binding site for NAD+ and NADH, domain III for NADP+ and NADPH [Rhodospirillum rubrum]; domain I exists as a seperate polypeptide that can be removed from everted membrane vesicle i.e. chromatophores [Rhodospirillum rubrum]
Cloning: expression of domain I Y235N and Y235F mutants in Escherichia coli [Rhodospirillum rubrum]

Peake, S.J.; Venning, J.D.; Jackson, J.B. A catalytically active complex formed from the recombinant dI protein of Rhodospirillum rubrum transhydrogenase, and the recombinant dIII protein of the human enzyme (1999), Biochim. Biophys. Acta, 1411, 159-169.
Organisms: Homo sapiens, Rhodospirillum rubrum
Substrates and products: NADH + NADP+ <=> NAD+ + NADPH (reaction is catalyzed by a mixture of recombinant human domain III and recombinant R. rubrum domain I) [Homo sapiens, Rhodospirillum rubrum]
Cofactors: NAD+ [Homo sapiens, Rhodospirillum rubrum]; NADH [Homo sapiens, Rhodospirillum rubrum]; NADP+ [Homo sapiens, Rhodospirillum rubrum]; NADPH [Homo sapiens, Rhodospirillum rubrum]
Localisation: mitochondrial membrane [Homo sapiens]
Cloning: expression of domain I in Escherichia coli [Rhodospirillum rubrum]; expresssion of domain III in Escherichia coli [Homo sapiens]
Purification: recombinant domain I [Rhodospirillum rubrum]; recombinant domain III [Homo sapiens]

Bizouarn, T.; Fjellstrom, O.; Meuller, J.; Axelsson, M.; Bergkvist, A.; Johansson, C.; Goran Karlsson, B.; Rydstrom, J. Proton translocating nicotinamide nucleotide transhydrogenase from E. coli. Mechanism of action deduced from its structural and catalytic properties (2000), Biochim. Biophys. Acta, 1457, 211-228.
Organisms: Bos taurus, Escherichia coli, Rhodospirillum rubrum
Reaction and mechanism: NADPH + NAD+ = NADP+ + NADH (hypothetical mechanism) [Escherichia coli, Bos taurus, Rhodospirillum rubrum]
Substrates and products: NADPH + oxidized 3-acetylpyridine adenine dinucleotide -> NADP+ + reduced 3-acetylpyridine adenine dinucleotide (enzyme also catalyzes a rapid, so called cyclic reaction, i.e. the reduction of acetylpyridine adenine dinucleotide in the presence of either NADP+ or NADPH: the NADPH/NADP+ remain permanently bound to domain III and are alternately oxidized by acetylpyridine adenine dinucleotide and then reduced by NADH in domain I) [Escherichia coli, Bos taurus, Rhodospirillum rubrum]
Cofactors: NAD+ [Escherichia coli, Bos taurus, Rhodospirillum rubrum]; NADH [Escherichia coli, Bos taurus, Rhodospirillum rubrum]; NADP+ [Escherichia coli, Bos taurus, Rhodospirillum rubrum]; NADPH [Escherichia coli, Bos taurus, Rhodospirillum rubrum]
Subunits: dimer [Bos taurus]; tetramer [Escherichia coli]

Weston, C.J.; White, S.A.; Jackson, B. The unusual transhydrogenase of Entamoeba histolytica (2001), FEBS Lett., 488, 51-54.
Organisms: Entamoeba histolytica
Substrates and products: NADH + NADP+ <=> NAD+ + NADPH
Cofactors: NAD+; NADH; NADP+; NADPH
Subunits: dimer (2 * 66000, SDS-PAGE)
Molecular weight: 66000 Da (2 * 66000, SDS-PAGE); 155000 Da (gel filtration)
pH optimum: 5.5 (rapid decline above, reverse reaction); 5.5-6.5 (rapid decline above, cyclic reaction)
Cloning: expression of domain III-domain I protein in Escherichia coli
Purification: recombinant domain III-domain I protein

Jackson, J.B.; White, S.A.; Quirk, P.G.; Venning, J.D. The alternating site, binding change mechanism for proton translocation by Transhydrogenase (2002), Biochemistry, 41, 4173-4185.
Organisms: Bos taurus, Entamoeba histolytica, Escherichia coli, Homo sapiens, Rhodospirillum rubrum
Natural substrates and products: NADH + NADP+ <=> NAD+ + NADPH (links hydride transfer between NAD(H) and NADP(H) to the translocation of protons across membrane, hydride ion equivalent is transferred from the A side of NC4 of NADH to the B side of NC4 of NADP+, provides NADPH for metabolic biosynthesis and reduction of glutathione) [Escherichia coli, Homo sapiens, Bos taurus, Entamoeba histolytica, Rhodospirillum rubrum]
Substrates and products: NADH + NADP+ <=> NAD+ + NADPH [Escherichia coli, Homo sapiens, Bos taurus, Entamoeba histolytica, Rhodospirillum rubrum]
Cofactors: NAD(P)+ [Escherichia coli, Homo sapiens, Bos taurus, Entamoeba histolytica, Rhodospirillum rubrum]; NAD(P)H [Escherichia coli, Homo sapiens, Bos taurus, Entamoeba histolytica, Rhodospirillum rubrum]
Inhibitors (-): Dicyclohexylcarbodiimide (complete inhibition if 0.5 mol are bound to 1 mol of enzyme) [Bos taurus]; fluorosulfonyl-para-benzyladenosine (complete inhibition if 0.5 mol are bound to 1 mol of enzyme) [Bos taurus]
Localisation: membrane [Escherichia coli, Homo sapiens, Bos taurus, Entamoeba histolytica, Rhodospirillum rubrum]; mitosome [Entamoeba histolytica]
Subunits: dimer (monomer is split into PntA and PntB chain, enzyme displays an overall dimeric structure) [Escherichia coli]; dimer (monomer is split into PntAA, PntAB, and PntB chain, enzyme displays an overall dimeric structure, dI dimers are formed in solutions of isolated dI domains) [Rhodospirillum rubrum]; monomer (solution of isolated dIII domains) [Rhodospirillum rubrum]; trimer (trimers of dI2dIII1 are formes in mixed solutions containing dI and dIII domains) [Rhodospirillum rubrum]
Crystal structure: dI2dIII1 complex and dI domain [Rhodospirillum rubrum]; dIII domain [Homo sapiens, Bos taurus]

Sundaresan, V.; Yamaguchi, M.; Chartron, J.; Stout, C.D. Conformational change in the NADP(H) binding domain of transhydrogenase defines four states (2003), Biochemistry, 42, 12143-12153.
Organisms: Rhodospirillum rubrum
Protein: pntB (Q2RSB4)
Natural substrates and products: NADH + NADP+ <=> NAD+ + NADPH (links hydride transfer between NAD(H) and NADP(H) to the translocation of protons across membrane)
Substrates and products: NADH + NADP+ <=> NAD+ + NADPH
Cofactors: NAD(P)+; NAD(P)H
Localisation: membrane
Crystal structure: dIII domain, vapor diffusion method
Cloning: expressed in Escherichia coli as His-tag fusion protein
Purification: recombinant protein using His-tag

Arkblad, E.L.; Egorov, M.; Shakhparonov, M.; Romanova, L.; Polzikov, M.; Rydstrom, J. Expression of proton-pumping nicotinamide nucleotide transhydrogenase in mouse, human brain and C. elegans (2002), Comp. Biochem. Physiol. B, 133, 13-21.
Organisms: Caenorhabditis elegans, Homo sapiens, Mus musculus
Natural substrates and products: NADH + NADP+ <=> NAD+ + NADPH (links hydride transfer between NAD(H) and NADP(H) to the translocation of protons across membrane, important for the oxidative stress defense) [Mus musculus, Homo sapiens, Caenorhabditis elegans]
Substrates and products: NADH + NADP+ <=> NAD+ + NADPH [Mus musculus, Homo sapiens, Caenorhabditis elegans]
Cofactors: NAD(P)+ [Mus musculus, Homo sapiens, Caenorhabditis elegans]; NAD(P)H [Mus musculus, Homo sapiens, Caenorhabditis elegans]
Activators (+): forward reaction stimulated by proton gradient from respiratory chain [Mus musculus, Homo sapiens, Caenorhabditis elegans]
Localisation: mitochondrial inner membrane [Mus musculus, Homo sapiens, Caenorhabditis elegans]
Source tissue: adrenal gland [Mus musculus]; bladder [Mus musculus]; brain [Mus musculus, Homo sapiens]; caudate putamen [Homo sapiens]; cerebellum [Homo sapiens]; cerebral cortex [Homo sapiens]; frontal lobe [Homo sapiens]; gut (very strong expression) [Caenorhabditis elegans]; heart (highest expression level) [Mus musculus]; kidney [Mus musculus]; liver [Mus musculus]; lung [Mus musculus]; medulla oblongata [Homo sapiens]; ubiquitous enzyme present in virtually all animal tissues [Mus musculus]; occipital pole [Homo sapiens]; ovary [Mus musculus]; pancreas [Mus musculus]; spinal cord [Homo sapiens]; temporal lobe [Homo sapiens]; testis [Mus musculus]
Names used: proton-translocating nicotinamide nucleotide transhydrogenase [Mus musculus, Homo sapiens, Caenorhabditis elegans]

Hickman, J.W.; Barber, R.D.; Skaar, E.P.; Donohue, T.J. Link between the membrane-bound pyridine nucleotide transhydrogenase and glutathione-dependent processes in Rhodobacter sphaeroides (2002), J. Bacteriol., 184, 400-409.
Organisms: Cereibacter sphaeroides
Protein: native and enzyme deficient mutant, mutant strain accumulates higher levels of glutathione disulfide
Natural substrates and products: NADH + NADP+ <=> NAD+ + NADPH (links hydride transfer between NAD(H) and NADP(H) to the translocation of protons across membrane, major source of NADPH, provides reducing agent for glutathione and is therefore important for the oxidative stress defense)
Substrates and products: NADH + NADP+ <=> NAD+ + NADPH; NADPH + oxidized 3-acetylpyridine adenine dinucleotide -> NADP+ + reduced 3-acetylpyridine adenine dinucleotide
Cofactors: NAD(P)+; NAD(P)H
Specific activity: no activity detected with the insertion mutants; 50.8 µmol/min/mg (native enzyme with acetylpyridine-NAD+ a n NADPH as substrates, pH 7.0)
Localisation: membrane
Variants: enzyme deficient mutants created by insertions at condon 474, 128, and 285 of ptnA

Weston, C.J.; Venning, J.D.; Jackson, J.B. The membrane-peripheral subunits of transhydrogenase from Entamoeba histolytica are functional only when dimerized (2002), J. Biol. Chem., 277, 26163-26170.
Organisms: Entamoeba histolytica
Natural substrates and products: NADH + NADP+ <=> NAD+ + NADPH (links hydride transfer between NAD(H) and NADP(H) to the translocation of protons across membrane, important as source of NADPH for biosynthesis and glutathione reduction)
Substrates and products: NADH + NADP+ <=> NAD+ + NADPH
Cofactors: NAD(P)+; NAD(P)H
Localisation: membrane
Subunits: dimer (2 * (40000 + 28000), SDS-PAGE, domains dIII and dI form active dimers)
Molecular weight: 28000 Da (dIII fragement, SDS-PAGE); 40000 Da (dI fragement, SDS-PAGE); 155000 Da (gel filtration of a mixture of the two domains)
Storage: -80°C, 25% glycerol
Cloning: domains dIII and dI expressed in Escherichia coli, recombinant protein lacks the membrane spanning dII domain
Purification: recombinant proteins
Names used: proton-translocating transhydrogenase

Singh, A.; Venning, J.D.; Quirk, P.G.; van Boxel, G.I.; Rodrigues, D.J.; White, S.A.; Jackson, J.B. Interactions between transhydrogenase and thio-nicotinamide Analogues of NAD(H) and NADP(H) underline the importance of nucleotide conformational changes in coupling to proton translocation (2003), J. Biol. Chem., 278, 33208-33216.
Organisms: Homo sapiens, Rhodospirillum rubrum
Protein: NNT (Q13423) [Homo sapiens]
Natural substrates and products: NADH + NADP+ <=> NAD+ + NADPH (links hydride transfer between NAD(H) and NADP(H) to the outside-in translocation of protons across membrane) [Rhodospirillum rubrum, Homo sapiens]
Substrates and products: NADH + NADP+ <=> NAD+ + NADPH [Rhodospirillum rubrum, Homo sapiens]; NADH + oxidized 3-acetylpyridine adenine dinucleotide -> NAD+ + reduced 3-acetylpyridine adenine dinucleotide [Rhodospirillum rubrum]; NADH + thio-NADP+ <=> NAD+ + thio-NADPH (good substrate) [Rhodospirillum rubrum]; NADPH + oxidized 3-acetylpyridine adenine dinucleotide -> NADP+ + reduced 3-acetylpyridine adenine dinucleotide [Rhodospirillum rubrum]; thio-NADH + NADP+ <=> thio-NAD+ + NADPH (poor substrate) [Rhodospirillum rubrum]
Cofactors: NAD(P)+ [Rhodospirillum rubrum, Homo sapiens]; NAD(P)H [Rhodospirillum rubrum, Homo sapiens]
Activators (+): electrochemical gradient forces reaction [Rhodospirillum rubrum, Homo sapiens]
Localisation: membrane [Rhodospirillum rubrum]; mitochondrial membrane [Homo sapiens]
Source tissue: heart [Homo sapiens]
Variants: E155W (dIII domain, displays similar catalytic properties as wild type, introduced tryptophan fluorescence is sensitive to the redox state of the bound nucleotide) [Rhodospirillum rubrum]
Subunits: dimer (two monomers with dI, dII, and dIII domain structure) [Rhodospirillum rubrum, Homo sapiens]
Crystal structure: dI2dIII complex in its thio-NAD+/NADP+ form [Rhodospirillum rubrum]; dIII domain in its thio-NADP+ form [Homo sapiens]
Cloning: dI and native and E155W mutant of dIII expressed in Escherichia coli [Rhodospirillum rubrum]; dIII domain expressed in Escherichia coli [Homo sapiens]
Purification: recombinant protein [Homo sapiens]

Rydstroem, J. Mitochondrial NADPH transhydrogenase and disease (2006), Biochim. Biophys. Acta, 1757, 721-726.
Organisms: Caenorhabditis elegans, Mus musculus
Natural substrates and products: diabetes is potentially linked to a defective transhydrogenase gene [Mus musculus]; NADH + NADP+ -> NADPH + NAD+ (the enzyme protects against methylviologen-dependent oxidative stress. Through a high GSH/GSSG ratio, transhydrogenase-generated NADPH contributes to a detoxification of peroxides formed from superoxide and lipid peroxidation) [Caenorhabditis elegans]

Whitehead, S.J.; Rossington, K.E.; Hafiz, A.; Cotton, N.P.; Jackson, J.B. Zinc ions selectively inhibit steps associated with binding and release of NADP(H) during turnover of proton-translocating transhydrogenase (2005), FEBS Lett., 579, 2863-2867.
Organisms: Rhodospirillum rubrum
Substrates and products: NADPH + oxidized 3-acetylpyridine adenine dinucleotide -> NADP+ + reduced 3-acetylpyridine adenine dinucleotide
Inhibitors (-): Cd2+; Zn2+
Localisation: membrane

Arkblad, E.L.; Tuck, S.; Pestov, N.B.; Dmitriev, R.I.; Kostina, M.B.; Stenvall, J.; Tranberg, M.; Rydstroem, J. A Caenorhabditis elegans mutant lacking functional nicotinamide nucleotide transhydrogenase displays increased sensitivity to oxidative stress (2005), Free Radic. Biol. Med., 38, 1518-1525.
Organisms: Caenorhabditis elegans
Natural substrates and products: NADP+ + NADH -> NADPH + NAD+ (lacking functional nicotinamide nucleotide transhydrogenase displays increased sensitivity to oxidative stress)
Substrates and products: NADP+ + NADH -> NADPH + NAD+